Illustration of the conservation of core apoptosis regulatory genes within Drosophila, An
Annotation and expression profiling of apoptosis-related genes in the yellow fever mosquito, Aedes aegypti. Bart Bryant, et al. Insect Biochem Mol Biol. ;38(3):331-345. PMC2258459, F6

Illustration of the conservation of core apoptosis regulatory genes within Drosophila, An. gambiae and Ae. aegypti. The unrooted trees were built using neighbor end joining, complete deletion, p-distance with full amino acid sequences. The pathway illustrated is based on information obtained from studies using Drosophila. In Drosophila, thread inhibits Nc and Ice, while thread itself is inhibited by the IBM-containing proteins rpr, W, and grim. The initiator caspase Nc is responsible for cleaving and activating effector caspases including Ice and Dcp-1. Nc is activated by Ark, which for simplicity is not shown but which is also conserved in Ae. aegypti.

Text mining of the figure suggests these Homo sapiens genes: IFIH1, NOTCH2, RNASEH2B, FNDC1, LSM11, JAG1, TREX1, RASD1, RNASEH2A, GPSM3, GPSM1, RNASEH2C, ADAR
